# hsa-let-7b-5p
Organism: Homo sapiens
Identifier: MIMAT0000063

Regulation collected from pathway and interaction resources:
- KDM2B (Lysine-specific demethylase 2B) represses transcription of hsa-let-7b-5p [TransmiR; PMID 23001607, 25225797]
- LIN28A (Protein lin-28 homolog A) represses transcription of hsa-let-7b-5p [TransmiR; PMID 20935637, 21045151]
- AGO2 (Protein argonaute-2) induces transcription of hsa-let-7b-5p [TransmiR; PMID 19064005]
- DNMT3A (DNA (cytosine-5)-methyltransferase 3A) represses transcription of hsa-let-7b-5p [TransmiR; PMID 27525719]
- EHF (ETS homologous factor) induces transcription of hsa-let-7b-5p [TransmiR; PMID 27197175]
- EHMT2 (Histone-lysine N-methyltransferase EHMT2) represses transcription of hsa-let-7b-5p [TransmiR; PMID 27525719]
- FOXO3 (Forkhead box protein O3) induces transcription of hsa-let-7b-5p [TransmiR; PMID 28398822]
- IL6 (Interleukin-6) induces transcription of hsa-let-7b-5p [TransmiR; PMID 21352471]
- KHSRP (Far upstream element-binding protein 2) regulates transcription of hsa-let-7b-5p [TransmiR; PMID 22844247]
- LIN28B (Protein lin-28 homolog B) represses transcription of hsa-let-7b-5p [TransmiR; PMID 21482675]
- MYC (Myc proto-oncogene protein) represses transcription of hsa-let-7b-5p [TransmiR; PMID 19211792]
- NFKB1 (Nuclear factor NF-kappa-B p105 subunit) induces transcription of hsa-let-7b-5p [TransmiR; PMID 22348059]
- RELB (Transcription factor RelB) represses transcription of hsa-let-7b-5p [TransmiR; PMID 27525719]
- TRIM32 (E3 ubiquitin-protein ligase TRIM32) induces transcription of hsa-let-7b-5p [TransmiR; PMID 19269368]